Regulon: yybP-ykoY regulon
Species: Desulfomicrobium baculatum DSM 4028
Database: RegPrecise 3
Regulator family: RF00080
Regulog: yybP-ykoY - Desulfovibrionales
Regulator type: RNA regulatory element
Size: 2 genes in 2 operons
Method: comparative genomics reconstruction; positions are relative to the first gene's start codon

Regulated operons:
- htpX. Element: TAAATCAAAAAGGGG... at -183 (score 49.9). Genes: htpX (Dbac_1612): Protease HtpX homolog.
- ykoY. Element: TATCCTTTGAAGGGG... at -360 (score 64.8). Genes: ykoY (Dbac_1946): Membrane protein TerC, possibly involved in tellurium resistance.
